cinnamate and 3-hydroxycinnamate degradation to 2-hydroxypentadienoate (MetaCyc pathway; reactions matched in BKMS-react)

- 3-(cis-5,6-dihydroxycyclohexa-1,3-dien-1-yl)propanoate dehydrogenase (EC 1.3.1.87) [Escherichia coli K-12 hcaB]: (2E)-3-(cis-5,6-dihydroxycyclohexa-1,3-dien-1-yl)prop-2-enoate + NAD+ = (2E)-3-(2,3-dihydroxyphenyl)prop-2-enoate + NADH + H+
   note: natural substrates
   ids: KEGG R06785; MetaCyc RXN-12071; BRENDA BR49570
- 3-(3-hydroxyphenyl)propanoate hydroxylase (EC 1.14.13.127) [Escherichia coli K-12 mhpA]: (2E)-3-(3-hydroxyphenyl)prop-2-enoate + NADH + H+ + O2 = (2E)-3-(2,3-dihydroxyphenyl)prop-2-enoate + H2O + NAD+
   note: natural substrates
   ids: KEGG R06787; MetaCyc RXN-10040; BRENDA BR49600
- 3-phenylpropanoate dioxygenase (EC 1.14.12.19) [Escherichia coli K-12 hcaE, hcaF]: trans-Cinnamate + Oxygen + NADH + H+ <=> cis-3-(3-Carboxyethenyl)-3,5-cyclohexadiene-1,2-diol + NAD+
   note: HcaA1 HcaA2 HcaC HcaD; natural substrates
   ids: KEGG R06783; MetaCyc RXN-12072
- 3-carboxyethylcatechol 2,3-dioxygenase (EC 1.13.11.16) [Escherichia coli K-12 mhpB]: (2E)-3-(2,3-dihydroxyphenyl)prop-2-enoate + O2 = (2Z,4E,7E)-2-hydroxy-6-oxonona-2,4,7-triene-1,9-dioate
   note: natural substrates
   ids: KEGG R06788; MetaCyc RXN-12073; SABIO-RK 6363; BRENDA BR49797
- 2-hydroxy-6-oxonona-2,4-dienedioate hydrolase (EC 3.7.1.14) [Escherichia coli K-12 mhpC]: (2Z,4E,7E)-2-hydroxy-6-oxonona-2,4,7-triene-1,9-dioate + H2O = (2Z)-2-hydroxypenta-2,4-dienoate + fumarate
   note: natural substrates
   ids: MetaCyc RXN-12070; BRENDA BR49771
Gene names in square brackets are Swiss-Prot proteins with that EC number.